Pathway figure: Graphical summary of the protective effect of Lactiplantibacillus plantarum Lac16 against enterohemorrhagic E
Paper: Lactiplantibacillus plantarum Lac16 Attenuates Enterohemorrhagic Escherichia coli O157:H7 Infection by Inhibiting Virulence Traits and Improving Intestinal Epithelial Barrier Function. Baikui Wang, et al. Cells. 2023 May;12(10). PMC10217168, F14
Candidate Homo sapiens genes, from OCR of the figure and alias matching: TLR4, FZD7, TH, MYD88, BAX, TRAF6, CTNNB1, AXIN2, CCND1

Caption: Graphical summary of the protective effect of Lactiplantibacillus plantarum Lac16 against enterohemorrhagic E. coli O157:H7 infection. L. plantarum Lac16 attenuated enterohemorrhagic E. coli O157:H7 infection-induced toxicity to C. elegans and LPS exposure-induced intestinal epithelial damage by inhibiting key virulence traits of E. coli O157:H7 and enhancing intestinal epithelial barrier function, which might be mediated by the activated Wnt/β-catenin signaling pathway and the inhibited TLR4-MyD88 signaling pathway
